MNXR137916: TDP-3-keto-6-deoxyhexose 3-aminotransaminase

Reaction: dTDP 1-ester with 2,6-dideoxy-L-erythro-hexopyranos-3-ulose = dTDP-beta-L-daunosamine
Not balanced or not checked.
Compounds:
- dTDP 1-ester with 2,6-dideoxy-L-erythro-hexopyranos-3-ulose (MNXM5140; chebi:29717), C16H24N2O14P2, charge 0, SMILES CC1=CN([C@H]2C[C@H](O)[C@@H](COP(=O)(O)OP(=O)(O)O[C@@H]3CC(=O)[C@@H](O)[C@H](C)O3)O2)C(=O)NC1=O
- dTDP-beta-L-daunosamine (MNXM7336; chebi:85417), C16H26N3O13P2, charge -1, SMILES CC1=CN([C@H]2C[C@H](O)[C@@H](COP(=O)([O-])OP(=O)([O-])O[C@@H]3C[C@H]([NH3+])[C@H](O)[C@H](C)O3)O2)C(=O)NC1=O
EC numbers: 2.6.1.-

The same reaction in each source database:
- ModelSEED rxn14366 (TDP-3-keto-6-deoxyhexose 3-aminotransaminase; R08594): dTDP 1-ester with 2,6-dideoxy-L-erythro-hexopyranos-3-ulose = dTDP-beta-L-daunosamine
